Gene cluster studied by experiment.
Organism: Bacteroides thetaiotaomicron
Genome: AE015928.1, 1987600-1998053
Loci: BT_1617-BT_1622
Evidence: microarray
PMID: 16968696

Genes in order:

BT_1617, 1-564 (+): transcription factor, GerE,DBD-SUPERFAMILY + 0039939
BT_1618, 643-1650 (+): signal transduction protein, FecR
BT_1619, 1764-5216 (+): transporter, TC 1.B.14.6.1
BT_1620, 5230-7086 (+): SusD homolog
BT_1621, 7379-8938 (+): CAZyme, GH20
BT_1622, 8952-10454 (+): N-acetylgalactosamine-6-sulfatase precursor

This is host glycan degradation locus of Bacteroides thetaiotaomicron (PUL0352).